Left side:
- 24-epi-brassinolide (inside): CHEBI:27722; formula C28H48O6, charge 0; SMILES CC(C)[C@@H](C)[C@@H](O)[C@H](O)[C@@H](C)[C@H]1CC[C@H]2[C@@H]3COC(=O)[C@H]4C[C@H](O)[C@H](O)C[C@]4(C)[C@H]3CC[C@]12C
- ATP [ATP(4−)]: CHEBI:30616; formula C10H12N5O13P3, charge -4; SMILES Nc1ncnc2c1ncn2[C@@H]1O[C@H](COP(=O)([O-])OP(=O)([O-])OP(=O)([O-])[O-])[C@@H](O)[C@H]1O
- H2O [water]: CHEBI:15377; formula H2O, charge 0; SMILES O
Right side:
- 24-epi-brassinolide (outside): CHEBI:27722; formula C28H48O6, charge 0; SMILES CC(C)[C@@H](C)[C@@H](O)[C@H](O)[C@@H](C)[C@H]1CC[C@H]2[C@@H]3COC(=O)[C@H]4C[C@H](O)[C@H](O)C[C@]4(C)[C@H]3CC[C@]12C
- ADP [ADP(3−)]: CHEBI:456216; formula C10H12N5O10P2, charge -3; SMILES Nc1ncnc2c1ncn2[C@@H]1O[C@H](COP(=O)([O-])OP(=O)([O-])[O-])[C@@H](O)[C@H]1O
- phosphate [hydrogenphosphate]: CHEBI:43474; formula HO4P, charge -2; SMILES O=P([O-])([O-])O
- H(+) [hydron]: CHEBI:15378; formula H, charge 1; SMILES [H+]
Reaction SMILES (left to right): [H][C@@]12COC(=O)[C@@]3([H])C[C@H](O)[C@H](O)C[C@]3(C)[C@@]1([H])CC[C@@]1(C)[C@@]2([H])CC[C@]1([H])[C@H](C)[C@@H](O)[C@H](O)[C@H](C)C(C)C.NC1=NC=NC2=C1N=CN2[C@@H]1O[C@H](COP(=O)([O-])OP(=O)([O-])OP(=O)([O-])[O-])[C@@H](O)[C@H]1O.[H]O[H]>>[H][C@@]12COC(=O)[C@@]3([H])C[C@H](O)[C@H](O)C[C@]3(C)[C@@]1([H])CC[C@@]1(C)[C@@]2([H])CC[C@]1([H])[C@H](C)[C@@H](O)[C@H](O)[C@H](C)C(C)C.NC1=NC=NC2=C1N=CN2[C@@H]1O[C@H](COP(=O)([O-])OP(=O)([O-])[O-])[C@@H](O)[C@H]1O.O=P([O-])([O-])O.[H+]
Status: approved, transport across a membrane, chemically balanced.

Enzymes curated in Swiss-Prot (2 proteins, 1 organisms):
- Arabidopsis thaliana (Mouse-ear cress): ABCB19, ABC transporter B family member 19 (Q9LJX0; physiological direction left-to-right; experimental; PMID:39497419); ABCB1, ABC transporter B family member 1 (Q9ZR72; physiological direction left-to-right; experimental; PMID:39497419)

Literature: PMID:39497419, PMID:38513023

These participants make up RHEA:84263: 24-epi-brassinolide(in) + ATP + H2O = 24-epi-brassinolide(out) + ADP + phosphate + H(+)
